# arsenate reductase (thioredoxin)
KEGG ortholog K03741
Symbol: arsC
EC: 1.20.4.4

Functional classification:
* KEGG Orthology (KO) > Not Included in Pathway or Brite > Unclassified: metabolism > Enzymes with EC numbers
* Enzymes > 1. Oxidoreductases > 1.20  Acting on phosphorus or arsenic in donors > 1.20.4  With disulfide as acceptor > 1.20.4.4  arsenate reductase (thioredoxin)

Genes in model organisms:
* Bacillus subtilis subsp. subtilis 168: arsC
* Mycobacterium tuberculosis H37Rv: arsC
* Pseudomonas aeruginosa PAO1: arsC
* Synechocystis sp. PCC 6803: arsC

Cross-references:
* COG: COG0394
* GO: 0030612

References:
* Zegers I et al. Arsenate reductase from S. aureus plasmid pI258 is a phosphatase drafted for redox duty. Nat Struct Biol 8:843-7 (2001) doi:10.1038/nsb1001-843
